3 reactions in ModelSEED biochemistry, ordered through shared intermediates.

1. rxn42857 | unnamed reaction | O2 + Lupeol + Reduced flavin <=> H2O + H+ + Betulin + Flavin
2. rxn48065 | unnamed reaction | O2 + Betulin + Reduced flavin <=> 2 H2O + H+ + Flavin + betulin aldehyde
3. rxn41719 | unnamed reaction | O2 + Reduced flavin + betulin aldehyde <=> H2O + 2 H+ + Betulinic acid + Flavin

Name of this MetaCyc pathway: betulinate biosynthesis
Classes: Triterpenoid Biosynthesis; Terpenoid Biosynthesis; Secondary Metabolite Biosynthesis